4-aminobutanoate degradation II

Organism: Escherichia coli K-12 MG1655
Source: EcoCyc 27.1

Reactions in order:
1. 2-oxoglutarate + 4-aminobutanoate <=> L-glutamate + succinate semialdehyde (EC 2.6.1.19; GABATRANSAM-RXN)
   enzyme: 4-aminobutyrate transaminase, encoded by gabT (b2662); cofactors: pyridoxal 5'-phosphate; inhibited by N-ethylmaleimide, carboxymethoxylamine, hydroxylamine, Hg2+, 5,5'-dithio-bis-2-nitrobenzoate, gabaculine, phenylhydrazine; Km 4-aminobutanoate 197 µM, 4-aminobutanoate 5800 µM, 2-oxoglutarate 1070 µM; evidence: experimental, PMID 4552985, 374339, 2178550, 2178553, 2254272, 2188954, 15723541, 30498244. Note: The enzyme was assayed in a coupled reaction together with GabD [PMID 30498244].
   enzyme: 4-aminobutyrate aminotransferase, encoded by puuE (b1302); cofactors: pyridoxal 5'-phosphate; Km L-glutamate 18000 µM, 4-aminobutanoate 390 µM, N-acetyl-L-ornithine 11600 µM, succinate semialdehyde 57.7 µM, 4-aminobutanoate 1570 µM, 2-oxoglutarate 5100 µM; kcat succinate semialdehyde 8.56 /s, 4-aminobutanoate 39.5 /s; evidence: experimental, PMID 15590624, 20639325, 30498244. Note: The enzyme was assayed in a coupled reaction together with Sad [PMID 30498244].
2. succinate semialdehyde + NADP+ + H2O => succinate + NADPH + 2 H+ (EC 1.2.1.79; SUCCSEMIALDDEHYDROG-RXN)
   enzyme: succinate semialdehyde dehydrogenase (NADP+), encoded by gabD (b2661); inhibited by 3-methylbenzaldehyde (competitive); Km succinate semialdehyde 16.94 µM, succinate semialdehyde 7.8 µM, NADP+ 44.6 µM, NADP+ 550 µM, NADP+ 40.2 µM, succinate semialdehyde 10.1 µM; evidence: experimental, PMID 7004491, 374339, 7009588, 4552985, 18474219, 20174634, 20060383. Note: Specificity for NADP+ has been mentioned (data not shown) [PMID 2254272]. Later, it was shown that NAD+ can also act as a cosubstrate, albeit achieving 20-fold lower reaction rates than NADP+ [PMID 18474219]. The enzyme also oxidizes some long chain linear alkanals and aromatic aldehydes [PMID 18474219].

Genes (3): gabT, puuE, gabD

Identifier: PWY-6537
Synonyms: 4-aminobutyrate degradation II; 4-aminobutanoic acid degradation II
Pathway class: 4-Aminobutyrate Degradation
Part of: superpathway of 4-aminobutanoate degradation
Linked pathways: 4-aminobutanoate -> H+ [out] + 4-aminobutanoate [out] <=> H+ [in] + 4-aminobutanoate [in]; succinate -> TCA cycle I (prokaryotic)
Evidence: experimental
References: PMID 2254272

Summary:
General Background

4-Aminobutyrate (γ-aminobutyrate, GABA) is the major inhibitory neurotransmitter in the mammalian brain. Recent findings suggest that GABA has a role as a signal molecule in plants as well [PMID 15003233]. In animals and plants GABA is produced by the cytosolic enzyme glutamate decarboxylase. In enteric bacteria such as Escherichia coli, 4-aminobutyrate is produced by glutamate decarboxylase as part of the acid resistance system 2 (AR2) (see L-glutamate degradation IX (via 4-aminobutanoate)). It is also produced as an intermediate in putrescine degradation (see 4-aminobutanoate degradation I) [PMID 20639325].

The most common path for GABA degradation involves transamination to succinate semialdehyde followed by oxidation to succinate. The amino-group acceptor for the transamination can be either 2-oxoglutarate in mammalian brain [PMID 13044808] and bacteria [PMID 1201024], or pyruvate in plants.

Many bacteria have the ability to degrade GABA which is present in the environment as a product of plant and animal tissue decay. The first indication for a bacterial pathway for GABA degradation was found in Pseudomonas fluorescens [PMID 13654294, 13654295]. While some organisms such as P. fluorescens can grow on GABA as the sole carbon and nitrogen source, others, such as Bacillus subtilis, can grow on it only as a nitrogen source [PMID 8951816, 12123465]. E. coli can use GABA as a nitrogen source, and mutational loss of the DNA-binding transcriptional repressor GlaR encoded by csiR (gabC) allows it to utilize GABA as a carbon source [PMID 12446648].

About This Pathway

GABA is transported into the cell by a specific transporter, the GabP permease as shown in the reaction link [PMID 28310, 8297211]. The GABA degradation pathway variant shown here includes a 2-oxoglutarate-dependent 4-aminobutyrate transaminase and a NADP+-dependent dehydrogenase. All three enzymes are induced by nitrogen limitation [PMID 12446648]. Escherichia coli K-12 substr. MG1655 also has a second dehydrogenase, a succinate semialdehyde dehydrogenase (NAD(P)+) Sad Sad (see 4-aminobutanoate degradation I). Only the GabD succinate-semialdehyde dehydrogenase (NADP+) GabD is induced by GABA.

E. coli B also has two dehydrogenases. A NADP+-dependent enzyme is induced by growth on GABA coordinately with γ-aminobutyrate transaminase, and a NAD(P)+-dependent enzyme (NAD+-preferring) is induced by growth on p-hydroxyphenylacetate, or exposure to exogenous succinic semialdehyde. In E. coli B grown with GABA as sole nitrogen source, both enzymes are induced, with the NAD+-dependent enzyme presumably induced by the succinic semialdehyde produced [PMID 7011797].

Proposed physiological functions for this pathway include polyamine homeostasis [PMID 12446648] and response to environmental stresses [PMID 12107143, 14731280]. 

Review: Reitzer, L. (2005) "Catabolism of Amino Acids and Related Compounds" EcoSal 3.4.7
